MNXR121880: reaction in the MetaNetX namespace

Reaction: schizokinen (MNXM12888) + octanoate (MNXM750) = rhizobactin 1021 (MNXM21568) + H2O (WATER)
Not balanced or not checked.
Compounds:
- schizokinen (MNXM12888; chebi:84582), C16H28N4O9, charge 0, SMILES CC(=O)N(O)CCCNC(=O)CC(O)(CC(=O)NCCCN(O)C(C)=O)C(=O)O
- octanoate (MNXM750; chebi:25646), C8H15O2, charge -1, SMILES CCCCCCCC(=O)[O-]
- rhizobactin 1021 (MNXM21568; chebi:74252), C24H42N4O9, charge 0, SMILES CCCCCCC/C=C/C(=O)N(O)CCCNC(=O)CC(O)(CC(=O)NCCCN(O)C(C)=O)C(=O)O
- H2O (WATER; mnx:WATER), H2O, charge 0, SMILES [H]O[H]

The same reaction in each source database:
- MetaCyc RXN-685: schizokinen + octanoate + H+ => rhizobactin 1021 + H2O
- ModelSEED rxn42952: H+ + octanoate + rhizobactin 1021 core = H2O + (E)-4-[[3-(acetylhydroxyamino)propyl]-amino]-2-hydroxy-2-[2-[3-[hydroxy(1-oxo-2-decenyl)amino]propyl]amino]-2-oxoethyl]-4-oxobutanoic acid
